MNXR167354: reaction in the MetaNetX namespace

Reaction: 1'-[1,2-diacyl-sn-glycero-3-phospho],3'-[1-acyl,2-(9Z,12Z)-octadecadienoyl-sn-glycero-3-phospho]-glycerol (MNXM146727) + CoA (MNXM727276) = 1'-[1,2-diacyl-sn-glycero-3-phospho],3'-[1-acyl-sn-glycero-3-phospho]-glycerol (MNXM733508) + (9Z,12Z)-octadecadienoyl-CoA (MNXM735506)
Mass and charge balanced.

The same reaction in each source database:
- Rhea 37675: 1'-[1,2-diacyl-sn-glycero-3-phospho],3'-[1-acyl-sn-glycero-3-phospho]-glycerol + (9Z,12Z)-octadecadienoyl-CoA = 1'-[1,2-diacyl-sn-glycero-3-phospho],3'-[1-acyl,2-(9Z,12Z)-octadecadienoyl-sn-glycero-3-phospho]-glycerol + CoA
